MNXR150590: N-acyl-L-homoserine-lactone amidohydrolase

Reaction: L-homoserine lactone + Carboxylate = an N-acyl-L-homoserine lactone + H2O
Not balanced or not checked.
EC numbers: 3.5.1.97 (acyl-homoserine-lactone acylase)

The same reaction in each source database:
- KEGG R09646 (N-acyl-L-homoserine-lactone amidohydrolase): N-Acyl-L-homoserine lactone + H2O <=> L-Homoserine lactone + Carboxylate
